# Mpl
Organism: Mus musculus
Protein name: Thrombopoietin receptor

Ligands in cell-cell communication lists:
- Thpo (Thrombopoietin): listed by Baccin 2020, Cain 2020, CellChatDB v2, CellTalkDB, ConnectomeDB2025, LIANA mouse consensus, NicheNet v1, Skelly 2018, Yuzwa 2016; THPO signalling; secreted signaling; KEGG: mmu04060; inferred from the human pair; Cytokine; secreted ligand; curators' verdict: not expressed; PMID 10671297, 7534285, 37633268, 10495959, 9766811
- Calr (Calreticulin): listed by CellTalkDB, LIANA mouse consensus; PMID 26951227, 29288169, 28741795
- A0A338P6S5: listed by OmniPath ligrecextra; stimulation; PMID 10495959, 9766811, 11784712, 8521814, 23331499, 7543416, 37633268, 9252374
- Epo (Erythropoietin): listed by CellTalkDB; PMID 8628315
- Ifng (Interferon gamma): listed by LIANA mouse consensus